RSF1: pathway-derived functional interactions
Reactome functional interaction network. Organism: Homo sapiens.

- RSF1 is functionally linked, without direction, to [same complex, shared input] CENPA, CENPC, CENPH, CENPI, CENPK, CENPL, CENPM, CENPN, CENPO, CENPP, CENPQ, CENPS, CENPT, CENPU, CENPW, CENPX, H4C1, ITGB3BP, KNL1.
- RSF1 is functionally linked, without direction, to [same complex] SMARCA5.
- RSF1 is functionally linked, without direction, to [shared input] HJURP, MIS18A, MIS18BP1, NPM1, OIP5, RBBP4, RBBP7, RUVBL1.